Text mining of the figure suggests these Homo sapiens genes: MTOR, UVRAG, ATG12, ATG7, ATG10, ATG5, ATG3

Caption: Autophagic pathways in mammalian cells. Three different types of autophagy co-exist in most types of mammalian cells. The major molecular components that participate in the execution and regulation of each of these autophagic pathways are depicted here. (A) Macroautophagy involves the sequestration of cytosolic regions by a de novo formed membrane that seals into a double membrane vesicle or autophagosome. Fusion of autophagosomes with lysosomes is required for cargo degradation. Induction ofmacroautophagy leads to the mobilization of a protein kinase type III complex (the initiation complex) towards the sites of autophagosome formation. Lipid phosphorylation of this kinase complex is essential for the recruitment in these regions of the components of two conjugation cascades that mediate formation and elongation of the autophagosome membrane. The major negative regulator of macroautophagy, the mTOR protein kinase complex, is also depicted. (B) Microautophagy mediates the internalization of cytosolic cargo – proteins and organelles – through invaginations of the lysosomal membrane. The molecular components that participate in this autophagic process in mammals remain unknown. (C) Chaperone-mediated autophagy (CMA) differs from the other autophagic pathways on the fact that substrates – only soluble cytosolic proteins – are selectively targeted to the lysosomal membrane by a cytosolic chaperone and they require unfolding before reaching the lysosomal lumen. Internalization of substrate proteins by this pathway is attained through the coordinated function of chaperones at both sides of the lysosomal membrane and a membrane protein (the lysosome-associated membrane protein type 2A or LAMP-2A) that acts both as a receptor and as an essential component of the translocation complex.
Paper: Autophagic pathways and metabolic stress. S. Kaushik, et al. Diabetes Obes Metab. ;12(0 2):4-14. PMC3994321, F1
Pathway figure: Autophagic pathways in mammalian cells
